Network analysis of DEGs-DAMs correlations in linoleic acid metabolism pathways in pollen storage at different temperatures
Integrated transcriptomics and metabolomics elucidate the molecular mechanism underlying post-preservation pollen viability alterations in Paeonia lactiflora. Ren Ruifen, et al. BMC Plant Biol. 2026;26(NA). PMC12838405, F7

Network analysis of DEGs-DAMs correlations in linoleic acid metabolism pathways in pollen storage at different temperatures. Fresh- fresh pollen (control), 4℃- pollen storage at 4℃, −20℃- pollen storage at −20℃, LN- pollen storage at liquid nitrogen (−196℃). (a) linoleic acid pathway DEGs-DAMs network; (b) two key structural gene families were identified: LOX1_5 (linoleate 9 S-lipoxygenase), and LOX2 (lipoxygenase); (c) linoleic acid pathway DEGs-DAMs network (yellow lines: positive correlation; purple lines: negative correlation)
